Pathway figure: SUMO — A post-translational modification with therapeutic potential?
Paper: SUMO — A post-translational modification with therapeutic potential?. Chang-Hoon Woo, et al. Curr Opin Pharmacol. ;10(2):146-155. PMC3000872, Figure 4

Caption: . A signaling scheme describing the relationship between laminar flow-mediated ERK5/MEF2/KLF2/eNOS pathway and H2O2 or AGE-mediated ERK5-SUMOylation.
